Organism: Homo sapiens
Source: miRTarBase
Content: experimentally tested microRNA to target interactions; genes are those of the organism named

Weak evidence from HITS-CLIP, PMID 19536157 (1):
SLC38A1

Weak evidence from HITS-CLIP, PMID 23313552 (10):
- FBXO45 (F-box protein 45)
- LRTOMT (leucine rich transmembrane and O-methyltransferase domain containing)
- KIAA1328 (KIAA1328)
- RAP2B (RAP2B, member of RAS oncogene family)
- PLAC8 (placenta associated 8)
- C11orf58 (chromosome 11 open reading frame 58)
- RETREG2 (reticulophagy regulator family member 2)
- LLGL1 (LLGL scribble cell polarity complex component 1)
- INMT (indolethylamine N-methyltransferase)
- ZNF641 (zinc finger protein 641)

Weak evidence from HITS-CLIP, PMID 23824327 (14):
- NAV2 (neuron navigator 2)
- AFG2A (AAA ATPase AFG2A)
- SLC38A7 (solute carrier family 38 member 7)
- ARMH3 (armadillo like helical domain containing 3)
- ABI2 (abl interactor 2)
- SLC22A6 (solute carrier family 22 member 6)
- RBMS2 (RNA binding motif single stranded interacting protein 2)
- OSBPL10 (oxysterol binding protein like 10)
- HUS1 (HUS1 checkpoint clamp component)
- TTC28 (tetratricopeptide repeat domain 28)
- CERT1 (ceramide transporter 1)
- PMPCA (peptidase, mitochondrial processing subunit alpha)
- HAUS5 (HAUS augmin like complex subunit 5)
- SYNGAP1 (synaptic Ras GTPase activating protein 1)

Weak evidence from HITS-CLIP, PMID 24906430 (2):
RAB7A TRIOBP

Weak evidence from HITS-CLIP, PMID 27418678 (1):
ANO8

Weak evidence from HITS-CLIP, PMID 28735896 (1):
- ITPA (inosine triphosphatase)

Weak evidence from PAR-CLIP, PMID 20371350 (6):
- CNNM4 (cyclin and CBS domain divalent metal cation transport mediator 4)
- DCAF7 (DDB1 and CUL4 associated factor 7)
- INSIG1 (insulin induced gene 1)
- SOX5 (SRY-box transcription factor 5)
- TOB2 (transducer of ERBB2, 2)
- TPCN2 (two pore segment channel 2)

Weak evidence from PAR-CLIP, PMID 21572407 (3):
- CLIP1 (CAP-Gly domain containing linker protein 1)
- H2BC21 (H2B clustered histone 21)
- SMCR8 (SMCR8-C9orf72 complex subunit)

Weak evidence from PAR-CLIP, PMID 22012620 (1):
ESRRB

Weak evidence from PAR-CLIP, PMID 23446348 (16):
CHAF1B, H1-4, H2AC11, H2AC18, H2AC19, H2AC8, H2BC26, H2BC7, H3-4, H3C10, H3C2, METTL14, SGPL1, TMED4, VEGFA, VPS8

Weak evidence from PAR-CLIP, PMID 23592263 (37):
AP2M1, BCL7A, CDH6, CSNK1E, CYP11A1, CYP4A11, CYP4A22, DIRAS1, DNLZ, EIF4EBP2, FLVCR1, FOSL2, H3C14, H3C15, HAPSTR1, IFITM1, IGDCC4, MSN, NEK7, NFIX, NLRP6, PHF19, PLIN3, RNF121, SAA1,
SETD1B, SETD5, SNAPIN, SYT2, TENT4A, TIPE3, TNRC6A, TRAF6, UBE2Q1, UBTF, XRCC3, ZNF28

Weak evidence from PAR-CLIP, PMID 24398324 (2):
GIGYF1, KMT2D

Weak evidence from PAR-CLIP, PMID 26701625 (18):
- NUCB1 (nucleobindin 1)
- ONECUT3 (one cut homeobox 3)
- NUP62 (nucleoporin 62)
- DAB2IP (DAB2 interacting protein)
- PABPN1 (poly(A) binding protein nuclear 1)
- MPP2 (MAGUK p55 scaffold protein 2)
- KMT2A (lysine methyltransferase 2A)
- PTPN1 (protein tyrosine phosphatase non-receptor type 1)
- SIAH2 (siah E3 ubiquitin protein ligase 2)
- FZR1 (fizzy and cell division cycle 20 related 1)
- CASKIN2 (CASK interacting protein 2)
- VPS26B (VPS26 retromer complex component B)
- VASP (vasodilator stimulated phosphoprotein)
- DUS2 (dihydrouridine synthase 2)
- RNF40 (ring finger protein 40)
- ADRM1 (ADRM1 26S proteasome ubiquitin receptor)
- UNC5B (unc-5 netrin receptor B)
- CHERP (calcium homeostasis endoplasmic reticulum protein)

Weak evidence from PAR-CLIP, PMID 27292025 (8):
ACOX1, CEP97, CLPB, PLEKHG3, PTGES3L, RAB5B, REEP4, ZMIZ1

microRNA: hsa-miR-6748-5p
